Biology and Clinical Relevance of HCMV-Associated Adaptive NK Cells
Biology and Clinical Relevance of HCMV-Associated Adaptive NK Cells. Fei Gao, et al. Front Immunol. 2022;13:830396. PMC9022632, F4

Future therapeutic strategies are based on adaptive NK cells. (A) When the CD16 pathway is activated by Abs or NKCEs binding to different targets, adaptive NK cells secrete numerous IFN-γ and TNF-α to regulate anti-tumor immunity; (B) Methods to significantly improve the efficiency of ADCC can be considered from two aspects of adaptive NK cells and target cells, such as avoiding CD16 on the surface of adaptive NK cells being cleaved by ADAM17 or MMP, enhancing its binding with Fc segment in a high-affinity manner, and advancing Ag presentation to the surface of tumor cells to reduce endocytosis; (C) Adding 4-1BB/CD28 and CD3ζ co-stimulatory signals to adaptive NK cells, or blocking the co-inhibitory pathway with the antagonistic Ab EOS-448 of TIGIT, and stimulating the co-activation pathway of CD2, NKG2C, and 4-1BB with agonist are all effective means to strengthen adaptive NK cell function; (D) Up-regulation of ARID5B expressed in adaptive NK cells can alter its metabolic characteristics, resulting in longer persistence and increased function. NKCEs, NK cell engagers; ADCC, Ab-dependent cell-mediated cytotoxicity; ADAM17, A disintegrin and metalloproteinase-17; and MMP, Matrix Metalloproteinase.
